Theophylline
organism not stated, Comparative Toxicogenomics Database, MeSH D013806

Interactions in context:
- [Ciprofloxacin results in decreased activity of CYP1A2 protein] which results in decreased metabolism of Theophylline (PMID 16556082)

Effects on cell and tissue processes:
- Theophylline results in increased cell death, in Neurons (PMID 8380674)
- Theophylline results in decreased histamine secretion mediated by immunoglobulin, in Mast Cells (PMID 70374)
- Theophylline results in increased lipid catabolic process, in Adipocytes (PMID 2161247)
- Theophylline inhibits the reaction [defibrotide inhibits the reaction [Calcimycin results in increased neutrophil activation]], in Neutrophils (PMID 3667109)
